Pathway figure: Activation of the JAK-STAT pathway by viruses and the biogenesis, fission and fusion life cycle of mitochondria
Paper: Signal transducer and activator of transcription 2 deficiency is a novel disorder of mitochondrial fission. Rojeen Shahni, et al. Brain. 2015 Oct;138(10):2834-2846. PMC5808733, F7
Automatic matches of the figure's words to Homo sapiens gene names (unchecked): JAK1, TYK2, STAT1, STAT2, IRF9, IFNAR1, IFNAR2
Automatic matches of the figure's words to Mus musculus gene names (unchecked): Ifna, Jak1, Tyk2, Stat1, Stat2, Irf9, Ifnar1, Ifnar2

Caption: Activation of the JAK-STAT pathway by viruses and the biogenesis, fission and fusion life cycle of mitochondria. Viral infections activate a cascade of signals to produce cytokines, which then activate JAK-STAT proteins which then form a complex and translocate into the nucleus. The STAT1/2 dimer protein complex binds to IRF9 in the nucleus and the resulting trimer interacts with DNA at transcription factor binding sites, and upregulates gene expression. The dotted red line indicates effects of STAT2 on mitochondrial fission, mediated by DRP1 phosphorylation in healthy cells. Mitochondrial morphology is maintained by a balance of fission and fusion events, with disparity leading to a distinct shift in viability of the organelle, which can result in disease states. Phosphorylation of DRP1 at differing serine residues (Ser616 and Ser637) within the protein results in varied effects on DRP1 activity. Phosphorylation at Ser637 inhibits the GTPase activity of DRP1, leading to a defect in mitochondrial fission—promoting mitochondrial elongation.
